Automatic matches of the figure's words to Homo sapiens gene names (unchecked): GLA, ALOX15, C2, MT-CO2, ALOX15B

Caption: Omega-6 and -3 fatty acids & Prostate Cancer.
Paper: The yin and yang of 15-lipoxygenase-1 and delta-desaturases: Dietary omega-6 linoleic acid metabolic pathway in prostate. Uddhav Kelavkar, et al. J Carcinog. 2006;5:9-9. PMC1440856, Figure 1
Pathway figure: Omega-6 and -3 fatty acids & Prostate Cancer
